Operon: fadR to etfA operon
Species: Bacillus subtilis 168
Database: SubtiWiki

Genes in order:
1. fadR (BSU_28550): transcriptional repressor
2. fadB (BSU_28540): 3-hydroxyacyl-CoA dehydratase
3. etfB (BSU_28530): electron transfer flavoprotein (beta subunit)
4. etfA (BSU_28520): electron transfer flavoprotein (alpha subunit)

Repressed by: ccpA, fadR
Sigma factor: sigA
